Regulator: DPYD
Type: protein
Organism: Homo sapiens
Identifier: Q12882
Protein name: Dihydropyrimidine dehydrogenase [NADP(+)]

Targets:
- DPYD down-regulates the quantity of 5-fluorouracil (chemical) by chemical modification. PMID 10499634
- DPYD down-regulates the quantity of thymine (small molecule) by chemical modification. PMID 10499634
- DPYD down-regulates the quantity of uracil (small molecule) by chemical modification. PMID 10499634